Slc5a7 (MGI:MGI:1927126)
Organism: Mus musculus
Type: Gene Ontology causal activity model

Annotated activities:
- Slc5a7 has choline binding [direct assay: PMID 17196556]
- Slc5a7 has choline transmembrane transporter activity [direct assay: PMID 17196556]
- Slc5a7 has choline:sodium symporter activity [sequence orthology: GO_REF:0000008]
- Slc5a7 acts causally upstream of or within acetylcholine biosynthetic process (occurs in brain) [mutant phenotype: PMID 15173594]
- Slc5a7 acts causally upstream of or within choline transport [direct assay: PMID 17196556]
- Slc5a7 acts causally upstream of or within choline transport (occurs in brain) [mutant phenotype: PMID 15173594]
- Slc5a7 acts causally upstream of or within synaptic transmission, cholinergic [mutant phenotype: PMID 16162937]
- Slc5a7 acts causally upstream of or within neuromuscular synaptic transmission (occurs in sternomastoid) [mutant phenotype: PMID 15173594]
Other statements:
- Slc5a7 (located in neuronal cell body) [direct assay: PMID 17196556]
- Slc5a7 (located in plasma membrane) [direct assay: PMID 17196556]